2 reactions in ModelSEED biochemistry, ordered through shared intermediates.

1. ATP + N-Ribosylnicotinamide <=> ADP + H+ + Nicotinamide ribonucleotide
  ATP:N-ribosylnicotinamide 5'-phosphotransferase, rxn01671; EC 2.7.1.22
2. ATP + H+ + Nicotinamide ribonucleotide <=> NAD + PPi
  ATP:nicotinamide-nucleotide adenylyltransferase, rxn00105; EC 2.7.7.1, 2.7.7.18; dG'0 0.6 +/- 0.0 kcal/mol (openTECR)

The MetaCyc pathway above is NAD salvage pathway IV (from nicotinamide riboside).
Classes: NAD Biosynthesis; NAD Metabolism; Cofactor, Prosthetic Group, Electron Carrier, and Vitamin Biosynthesis
Contained in: superpathway of NAD biosynthesis in eukaryotes